Relations of Homo sapiens CD79A in NCI Pathway Interaction Database, through Pathway Commons
These relations were computed from reaction records, so a cited paper may support only one of the underlying steps.

CD79A catalyses a step that follows the step catalysed by PIP5K1A [PMID 1319997, 1374290, 1376928, 1599430, 1705565, 2011584 and 24 more].